albendazole sulfoxide
Ovis aries, Comparative Toxicogenomics Database, MeSH C027186

Interactions in context:
- albendazole sulfoxide inhibits the reaction [ABCG2 protein results in increased transport of bisbenzimide ethoxide trihydrochloride] (PMID 24389113)

Effects on cell and tissue processes:
- albendazole sulfoxide inhibits the reaction [ABCG2 protein affects positive regulation of transport], in Madin Darby Canine Kidney Cells (PMID 24389113)
